MNXR181201: alcohol dehydrogenase [NAD(P)+]

Reaction: NADH + H(+) + (11R)-dihydroartemisinic aldehyde = presilphiperfolan-8beta-ol + NAD(+)
Mass and charge balanced.
Compounds:
- NADH (MNXM10; chebi:57945), C21H27N7O14P2, charge -2, SMILES NC(=O)C1=CN([C@@H]2O[C@H](COP(=O)([O-])OP(=O)([O-])OC[C@H]3O[C@@H](N4C=NC5=C4N=CN=C5N)[C@H](O)[C@@H]3O)[C@@H](O)[C@H]2O)C=CC1
- H(+) (MNXM1; mnx:PROTON), H, charge 1, SMILES [H+]
- (11R)-dihydroartemisinic aldehyde (MNXM9378; chebi:64691), C15H24O, charge 0, SMILES CC1=C[C@H]2[C@@H](CC1)[C@H](C)CC[C@H]2[C@@H](C)C=O
- presilphiperfolan-8beta-ol (MNXM4786; chebi:60968), C15H26O, charge 0, SMILES C[C@@H]1CC[C@H]2C(C)(C)C[C@]3(C)CC[C@@H]1[C@@]23O
- NAD(+) (MNXM8; chebi:57540), C21H26N7O14P2, charge -1, SMILES NC(=O)C1=CC=C[N+]([C@@H]2O[C@H](COP(=O)([O-])OP(=O)([O-])OC[C@H]3O[C@@H](N4C=NC5=C4N=CN=C5N)[C@H](O)[C@@H]3O)[C@@H](O)[C@H]2O)=C1
EC numbers: 1.1.1.71 (alcohol dehydrogenase [NAD(P)(+)])

The same reaction in each source database:
- ModelSEED rxn35865 (alcohol dehydrogenase [NAD(P)+]; ALCOHOL-DEHYDROGENASE-NADP+-RXN.c.metaexp.CPD-11441_CPD-7558_NAD_NADH; alcohol dehydrogenase [NAD(P)]; alcohol:NAD(P)+ oxidoreductase; aldehyde reductase (NADPH/NADH); retinal reductase): NAD + Presilphiperfolan-8beta-ol = NADH + H+ + (11R)-dihydroartemisinic aldehyde
